Organism: Homo sapiens
Source: Surfaceome, subclasses

Members (3):
1. AXL, MERTK, TYRO3

Category: Axl;Kinase